Candidate Homo sapiens genes, from OCR of the figure and alias matching: IL6, NGF, TSC2, TSC1, EIF4E

Caption: Trk receptors, such as the NGF receptor TrkA, the gp120 protein, which transduces IL6 signals and GPCRs responsible for detecting inflammatory mediators are capable of signaling via mTORC1 and MAPK pathways in nociceptive DRG and/or TG neurons. AMPK activation negatively regulates these signaling events via phosphorylation of a number of key signaling molecules. AMPK phosphorylates the Trk receptor signaling adaptor protein IRS at Ser789. This results in dampened signaling via Trks and may also negatively influence gp120 signaling. A key phosphorylation event for downstream regulation of mTORC1 signaling by AMPK is TSC1-2 phosphorylation at Ser 1227 and/or Ser 1345. Both of these phosphorylation events reduce signaling via the mTORC1 pathway in an AMPK activation-dependent fashion. Finally, B-raf phosphorylation at Ser 729 by AMPK decreases MAPK signaling since this small GTPase is a key signaling molecule linking receptors to MAPK signaling pathways. A potential consequence of AMPK activator-mediated decreases in MAPK signaling is a decrease in the phosphorylation of voltage-gated sodium channels such as Nav1.7 which can lead to a reduction in excitability of DRG or TG neurons.
Paper: Adenosine monophosphate-activated protein kinase (AMPK) activators for the prevention, treatment and potential reversal of pathological pain. Theodore J. Price, et al. Curr Drug Targets. ;17(8):908-920. PMC4852160, Figure 1
Pathway figure: Adenosine monophosphate-activated protein kinase (AMPK) activators for the prevention, treatment and potential reversal of pathological pain
